Pathway figure: Suggested model of activation of the NLRP3 inflammasome by Fonsecaea pedrosoi hyphae in macrophages
Paper: The Major Chromoblastomycosis Etiologic Agent Fonsecaea pedrosoi Activates the NLRP3 Inflammasome. Raffael Júnio Araújo de Castro, et al. Front Immunol. 2017;8:1572. PMC5702042, F8
Text mining of the figure suggests these Homo sapiens genes: NLRP3, SYK, IL1B, IL18

Caption: Suggested model of activation of the NLRP3 inflammasome by Fonsecaea pedrosoi hyphae in macrophages. F. pedrosoi hyphae induce macrophage priming by a canonical Syk-NF-kB signaling pathway coupled to dectin-1, dectin-2, and dectin-3 recognition of the fungus. This leads to NLRP3, pro-IL-1β, and pro-IL-18 production. Then, the NLRP3-inflammasome is activated as a result of potassium efflux, phagolysosome acidification, cathepsin B release, and ROS production, which subsequently leads to IL-1β and IL-18 processing and secretion by caspase-1 and caspase-8 dependent cleavage.
